Caption: Proposed chlorophyll f biosynthesis reaction schemes. The proposed free-radical reaction schemes for chlorophyll f synthesis from chlorophyll a involve the transformation of a C2 methyl group in Chl a into a formyl group in Chl f. The first step involves the formation of an anion radical (D−•) that might be the overexcited Pheo a in an oxygenated aqueous environment or a light-activated radical species through the coupled electron donation by the Chl a molecule. Deprotonation forms the radical methyl cation of the Chl a substrate (Step 2), followed by reaction with oxygen to generate a peroxo radical (Step 3) that reacts with a superoxide or hydroxy radical (Step 4a) produced through the reduction of oxygen by light-activated reductants, such as Pheo a (−610 mV) and QA (−80 mV). This forms the unstable hydroperoxymethyl Chl, which is further hydrolyzed to the formyl group (Chl f). Alternatively, the peroxo radical may decompose into the hydroxymethyl Chl derivative (Step 4b), which further reacts in an unknown pathway to form the formyl group (Step 5b). The partial structure of chlorophylls showed the side group containing the C2-methyl of Chl a (shaded region).
Paper: Modeling the Characteristic Residues of Chlorophyll f Synthase (ChlF) from Halomicronema hongdechloris to Determine Its Reaction Mechanism. Min Chen, et al. Microorganisms. 2023 Sep;11(9):2305. PMC10535343, F9
Pathway figure: Modeling the Characteristic Residues of Chlorophyll f Synthase (ChlF) from Halomicronema hongdechloris to Determine Its Reaction Mechanism
